# lactoylglutathione lyase glyoxalase I (gloA2, PA0710)

Organism: Pseudomonas aeruginosa PAO1
Location: Cytoplasmic
Specific function: metal ion binding, lactoylglutathione lyase activity

## Gene Ontology
Function: metal ion binding; lactoylglutathione lyase activity